Level of organisation: Molecular
Component: process pyruvate dehydrogenase activity (GO:0004738), object pyruvate dehydrogenase [ubiquinone] (PR:000023575), action increased
Upstream events: Inhibition, Pyruvate dehydrogenase kinase (PDK) enzyme
Downstream events: Increase, Oxidative metabolism

Name: Increased, Induction of pyruvate dehydrogenase (PDH)
Key event 726, AOP-Wiki

Part of:
- Inhibition of pyruvate dehydrogenase kinase leading to hepatocellular adenomas and carcinomas (in mouse and rat) (AOP 108, as key event)